CACNA1C (calcium channel, voltage-dependent, L type, alpha 1C subunit)
Signalling relations curated in SPIKE. Organism: Homo sapiens.

- Interacts with: CABP1 (Y2H) [PMID 17145710]; CALM1 (Y2H) [PMID 17145710]; SNAP91 [PMID 15140941]